MNXR123770: reaction in the MetaNetX namespace

Reaction: H(+) + 7(8)-epoxy-17R-hydroxy-docosahexaenoate + H2O = aspirin-triggered resolvin D1
Mass and charge balanced.
Compounds:
- H(+) (MNXM1; mnx:PROTON), H, charge 1, SMILES [H+]
- 7(8)-epoxy-17R-hydroxy-docosahexaenoate (MNXM39221; metacycM:CPD66-75), C22H29O4, charge -1, SMILES CC/C=C\C[C@@H](O)/C=C/C=C\C=C\C=C\C1OC1C/C=C\CCC(=O)[O-]
- H2O (WATER; mnx:WATER), H2O, charge 0, SMILES [H]O[H]
- aspirin-triggered resolvin D1 (MNXM42903; chebi:138179), C22H32O5, charge 0, SMILES CC/C=C\C[C@@H](O)/C=C/C=C\C=C\C=C\[C@@H](O)[C@@H](O)C/C=C\CCC(=O)O
EC numbers: 3.3.2

The same reaction in each source database:
- MetaCyc RXN66-501: 7(8)-epoxy-17R-hydroxy-docosahexaenoate + H2O => aspirin triggered resolvin D1
- ModelSEED rxn46167: H2O + 7(8)-epoxy-17R-hydroxy-docosahexaenoate = 7S,8R,17R-trihydroxy-4Z,9E,11E,13Z,15E,19Z-docosahexaenoate
